Take home message
Dual inhibition of BDNF/TrkB and autophagy: a promising therapeutic approach for colorectal cancer. Clément Mazouffre, et al. J Cell Mol Med. 2017 Oct;21(10):2610-2622. PMC5618676, F8

Take home message. Whereas single NT or autophagy inhibition failed to sensitive CRC cells to death and induce activation of the reciprocal pathway, the dual inhibition prompted in vitro cell death, in vivo reduction of tumour growth, thus representing a promising new therapeutic approach.
